EC 2.4.1.31: laminaribiose phosphorylase (BRENDA) (part 1 of 2)
Reaction: 3-beta-D-glucosyl-D-glucose + phosphate = D-glucose + alpha-D-glucose 1-phosphate
Class: Transferases > Glycosyltransferases > Hexosyltransferases
Synonyms: 1,3-beta-D-glucobiose, ACL0729, laminaribiose phosphorylase, LBPbac
MetaCyc pathways: laminaribiose degradation

Protein in Paenibacillus sp. YM1: lbpA (D7UT17) [Sun 2024]; studied in [Ubiparip 2021, Bulmer 2021]
Natural substrates and products in Paenibacillus sp. YM1: 3-beta-D-glucosyl-D-glucose + phosphate <=> D-glucose + alpha-D-glucose 1-phosphate [Sun 2024, Ubiparip 2021, Bulmer 2021]
Substrates and products in Paenibacillus sp. YM1: D-glucose + alpha-D-glucose 1-phosphate <=> 3-beta-D-glucosyl-D-glucose + phosphate [Sun 2024, Ubiparip 2021, Bulmer 2021]; 2-deoxy-D-glucose + alpha-D-glucose 1-phosphate <=> 3-beta-D-glucosyl-2-deoxy-D-glucose + phosphate [Ubiparip 2021]; 3-beta-D-glucosyl-D-glucose + alpha-D-glucose 1-phosphate <=> laminaritriose + phosphate [Ubiparip 2021]; 4-deoxy-D-glucose + alpha-D-glucose 1-phosphate <=> 3-beta-D-glucosyl-4-deoxy-D-glucose + phosphate [Ubiparip 2021]; 6-deoxy-D-glucose + alpha-D-glucose 1-phosphate <=> 3-beta-D-glucosyl-6-deoxy-D-glucose + phosphate [Ubiparip 2021]; allose + alpha-D-glucose 1-phosphate <=> 3-beta-D-glucosyl-allose + phosphate [Ubiparip 2021]; cellobiose + alpha-D-glucose 1-phosphate <=> cellotriose + phosphate [Ubiparip 2021]; D-galactose + alpha-D-glucose 1-phosphate <=> 3-beta-D-glucosyl-D-galactose + phosphate [Ubiparip 2021]; D-glucosamine + alpha-D-glucose 1-phosphate <=> 3-beta-D-glucosyl-D-glucosamine + phosphate [Ubiparip 2021]; D-lyxose + alpha-D-glucose 1-phosphate <=> 3-beta-D-glucosyl-D-lyxose + phosphate [Ubiparip 2021]; D-xylose + alpha-D-glucose 1-phosphate <=> 3-beta-D-glucosyl-D-xylose + phosphate [Ubiparip 2021]; L-arabinose + alpha-D-glucose 1-phosphate <=> 3-beta-D-glucosyl-L-arabinose + phosphate [Ubiparip 2021]; L-idose + alpha-D-glucose 1-phosphate <=> 3-beta-D-glucosyl-L-idose + phosphate [Ubiparip 2021]; L-sorbose + alpha-D-glucose 1-phosphate <=> 3-beta-D-glucosyl-L-sorbose + phosphate [Ubiparip 2021]; the enzyme has a broad acceptor specificity. Substrate are D-glucose, mannose, allose, galactose, L-idose, alpha-methylglucoside, beta-methylglucoside, 1,5-anhydroglucitol, 2-deoxy-D-glucose, glucosamine, N-acetylglucosamine, 4-deoxy-D-glucose, 6-deoxy-D-glucose, xylose, lyxose, ribose, L-arabinose, fructose, L-sorbose, phenyl beta-glucoside, cellobiose, laminaribiose, sucrose [Ubiparip 2021]; N-acetyl-D-glucosamine + alpha-D-glucose 1-phosphate <=> 3-beta-D-glucosyl-N-acetyl-D-glucosamine + phosphate [Ubiparip 2021]; sucrose + alpha-D-glucose 1-phosphate <=> 3-beta-D-glucosyl-sucrose + phosphate [Ubiparip 2021]; D-glucose + alpha-D-mannose 1-phosphate -> beta-D-mannopyranosyl-1,3-D-glucose + phosphate (very low activity) [Bulmer 2021]; the enzyme shows a broader substrate specificty, with specificity for disaccharides. It also catalyses the synthesis of beta-D-mannopyranosyl-1,3-D-glucopyranose from D-Glc and alpha-D-Man-1P, albeit with highly reduced catalytic efficiency. The loss of an important hydrogen bond between the axial hydroxy group at C2 and a key residue in the active site, thus possibly contributing to the low reaction turnover [Bulmer 2021]
Metals and ions in Paenibacillus sp. YM1: Mg2+ (required, at 5 mM MgCl2) [Sun 2024]
KM in Paenibacillus sp. YM1: 0.9 mM for alpha-D-glucose 1-phosphate (pH 7.5, 60°C, recombinant mutant E11I/Q12V/I186E/L199C/G725C/A522V/S285E) [Sun 2024]; 1 mM for alpha-D-glucose 1-phosphate (pH 7.5, 50°C, recombinant wild-type enzyme) [Sun 2024]; 1 mM for alpha-D-glucose 1-phosphate (pH 7.5, 60°C, recombinant wild-type enzyme) [Sun 2024]; 1 mM for alpha-D-glucose 1-phosphate (pH 7.5, 60°C, recombinant mutant E11I/Q12V/I186E/L199C/G725C/A522V) [Sun 2024]; 1 mM for alpha-D-glucose 1-phosphate (pH 7.5, 60°C, recombinant mutant E11I/Q12V/I186E/L199C/G725C/A522V/S285E/K582D) [Sun 2024]; 1 mM for alpha-D-glucose 1-phosphate (pH 7.5, 60°C, recombinant mutant E11I/Q12V/I186E/L199C/G725C/A522V/S285E/K582D/Q456E) [Sun 2024]; 1.1 mM for D-glucose (pH 7.5, 60°C, recombinant mutant E11I/Q12V/I186E/L199C/G725C/A522V/S285E/K582D) [Sun 2024]; 1.1 mM for alpha-D-glucose 1-phosphate (pH 7.5, 60°C, recombinant mutant E11N/Q12N) [Sun 2024]; 1.1 mM for alpha-D-glucose 1-phosphate (pH 7.5, 60°C, recombinant mutant E11I/Q12V/I186E/L199C/G725C) [Sun 2024]; 1.1 mM for alpha-D-glucose 1-phosphate (pH 7.5, 60°C, recombinant mutant E11I/Q12V/I186E/L199C/G725C/A522V/S285E/K582D/Q456E/L361E) [Sun 2024]; 1.2 mM for D-glucose (pH 7.5, 60°C, recombinant mutant E11I/Q12V/I186E/L199C/G725C/A522V) [Sun 2024]; 1.2 mM for D-glucose (pH 7.5, 60°C, recombinant mutant E11I/Q12V/I186E/L199C/G725C/A522V/S285E/K582D/Q456E/L361E) [Sun 2024]; 1.2 mM for alpha-D-glucose 1-phosphate (pH 7.5, 60°C, recombinant mutant E11N/Q12N/I186E) [Sun 2024]; 1.3 mM for D-glucose (pH 7.5, 50°C, recombinant wild-type enzyme) [Sun 2024]; 1.3 mM for D-glucose (pH 7.5, 60°C, recombinant wild-type enzyme) [Sun 2024]; 1.3 mM for D-glucose (pH 7.5, 60°C, recombinant mutant E11I/Q12V/I186E/L199C/G725C/A522V/S285E) [Sun 2024]; 1.3 mM for D-glucose (pH 7.5, 60°C, recombinant mutant E11I/Q12V/I186E/L199C/G725C/A522V/S285E/K582D/Q456E) [Sun 2024]; 1.4 mM for D-glucose (pH 7.5, 60°C, recombinant mutant E11N/Q12N) [Sun 2024]; 1.4 mM for D-glucose (pH 7.5, 60°C, recombinant mutant E11N/Q12N/I186E) [Sun 2024]; 1.5 mM for D-glucose (pH 7.5, 60°C, recombinant mutant E11I/Q12V/I186E/L199C/G725C) [Sun 2024]; 6 mM for D-glucose (pH 6.8-7.0, 55°C) [Ubiparip 2021]
kcat in Paenibacillus sp. YM1: 20.9 s-1 for alpha-D-glucose 1-phosphate (pH 7.5, 60°C, recombinant wild-type enzyme) [Sun 2024]; 21.8 s-1 for D-glucose (pH 7.5, 60°C, recombinant wild-type enzyme) [Sun 2024]; 50.9 s-1 for D-glucose (pH 7.5, 60°C, recombinant mutant E11N/Q12N) [Sun 2024]; 51.1 s-1 for alpha-D-glucose 1-phosphate (pH 7.5, 60°C, recombinant mutant E11N/Q12N) [Sun 2024]; 53.1 s-1 for alpha-D-glucose 1-phosphate (pH 7.5, 60°C, recombinant mutant E11I/Q12V/I186E/L199C/G725C/A522V/S285E/K582D/Q456E/L361E) [Sun 2024]; 53.2 s-1 for D-glucose (pH 7.5, 60°C, recombinant mutant E11I/Q12V/I186E/L199C/G725C/A522V/S285E/K582D/Q456E/L361E) [Sun 2024]; 56.7 s-1 for D-glucose (pH 7.5, 60°C, recombinant mutant E11I/Q12V/I186E/L199C/G725C/A522V/S285E/K582D/Q456E) [Sun 2024]; 56.8 s-1 for alpha-D-glucose 1-phosphate (pH 7.5, 60°C, recombinant mutant E11I/Q12V/I186E/L199C/G725C/A522V/S285E/K582D/Q456E) [Sun 2024]; 58.1 s-1 for alpha-D-glucose 1-phosphate (pH 7.5, 60°C, recombinant mutant E11I/Q12V/I186E/L199C/G725C/A522V/S285E/K582D) [Sun 2024]; 58.5 s-1 for D-glucose (pH 7.5, 60°C, recombinant mutant E11I/Q12V/I186E/L199C/G725C/A522V/S285E/K582D) [Sun 2024]; 58.9 s-1 for alpha-D-glucose 1-phosphate (pH 7.5, 60°C, recombinant mutant E11I/Q12V/I186E/L199C/G725C/A522V/S285E) [Sun 2024]; 59.4 s-1 for D-glucose (pH 7.5, 60°C, recombinant mutant E11N/Q12N/I186E) [Sun 2024]; 59.4 s-1 for alpha-D-glucose 1-phosphate (pH 7.5, 60°C, recombinant mutant E11N/Q12N/I186E) [Sun 2024]; 59.6 s-1 for D-glucose (pH 7.5, 60°C, recombinant mutant E11I/Q12V/I186E/L199C/G725C/A522V/S285E) [Sun 2024]; 61.9 s-1 for D-glucose (pH 7.5, 60°C, recombinant mutant E11I/Q12V/I186E/L199C/G725C) [Sun 2024]; 62.1 s-1 for alpha-D-glucose 1-phosphate (pH 7.5, 60°C, recombinant mutant E11I/Q12V/I186E/L199C/G725C) [Sun 2024]; 64.3 s-1 for alpha-D-glucose 1-phosphate (pH 7.5, 60°C, recombinant mutant E11I/Q12V/I186E/L199C/G725C/A522V) [Sun 2024]; 64.5 s-1 for D-glucose (pH 7.5, 60°C, recombinant mutant E11I/Q12V/I186E/L199C/G725C/A522V) [Sun 2024]; 72.3 s-1 for D-glucose (pH 7.5, 50°C, recombinant wild-type enzyme) [Sun 2024]; 72.3 s-1 for alpha-D-glucose 1-phosphate (pH 7.5, 50°C, recombinant wild-type enzyme) [Sun 2024]; 15 s-1 for D-glucose (pH 6.8-7.0, 55°C) [Ubiparip 2021]
Function in Paenibacillus sp. YM1: metabolism (biosynthesis of laminaribiose is possible from glucose by beta-glucosidase (EC 3.2.1.21) or from glucose and glucose 1-phosphate (G1P) by laminaribiose phosphorylase (LBP)) [Sun 2024]; structure-function analysis, molecular dynamics simulations, overview [Sun 2024]; evolution (enzyme LBP belongs to the glycoside family 94, GH94) [Ubiparip 2021, Bulmer 2021]; metabolism (beta-glucan phosphorylases are carbohydrate-active enzymes that catalyze the reversible degradation of beta-linked glucose polymers, with outstanding potential for the biocatalytic bottom-up synthesis of beta-glucans as major bioactive compounds. Three different phosphorylase specificities have been described that involve the disaccharide laminaribiose or beta-1,3-glucans, i.e., laminaribiose phosphorylase (LBP, EC 2.4.1.31), beta-1,3-oligoglucan phosphorylase (BOP, EC 2.4.1.30), and beta-1,3-polyglucan or laminarin phosphorylase (BGP, EC 2.4.1.97). Although all can degrade the characteristic beta-1,3-glycosidic linkage, they exhibit a different preference for the chain length of their substrate) [Ubiparip 2021]
Variants in Paenibacillus sp. YM1: E11I/Q12V/I186E/L199C/G725C (site-directed mutagenesis) [Sun 2024]; E11I/Q12V/I186E/L199C/G725C/A522V (site-directed mutagenesis) [Sun 2024]; E11I/Q12V/I186E/L199C/G725C/A522V/S285E (site-directed mutagenesis) [Sun 2024]; E11I/Q12V/I186E/L199C/G725C/A522V/S285E/K582D (site-directed mutagenesis) [Sun 2024]; E11I/Q12V/I186E/L199C/G725C/A522V/S285E/K582D/Q456E (site-directed mutagenesis) [Sun 2024]; E11I/Q12V/I186E/L199C/G725C/A522V/S285E/K582D/Q456E/L361E (site-directed mutagenesis) [Sun 2024]; E11N/Q12N (site-directed mutagenesis) [Sun 2024]; E11N/Q12N/I186E (site-directed mutagenesis) [Sun 2024]; development and evaluation of computationally guided strategies for engineering of laminaribiose phosphorylase by site-directed mutagenesis to facilitate the industrial production of laminaribiose in vitro, heat-treated whole cells are used for biotransformation, overview. The thermostability of PsLBP is successfully enhanced, with the best mutant, M8, exhibiting a 15.3°C higher Tm value, a 71.1fold longer half-life, and a 2.4fold increased specific activity at 60°C compared to wild-type enzyme. Structure analysis and molecular dynamics simulations reveal that the formation of new disulfide bonds and salt bridges and the changes to hydrogen bonds optimize the overall structure and improve the thermostability of M8. Molecular dynamics simulations [Sun 2024]; the inability of some beta-1,3-oligoglucan phosphorylases (BOPs, EC 2.4.1.30) and beta-1,3-polyglucan (or laminarin) phosphorylases (BGPs, EC 2.4.1.97) to use glucose as an acceptor for beta-glucan synthesis can be overcome through coupled reactions with laminaribiose phosphorylases [Ubiparip 2021]
Subunits in Paenibacillus sp. YM1: structural analysis of the wild-type enzyme PsLBP and mutant M8, the number of water-peptide hydrogen bonds of wild-type PsLBP is higher than that of PsLBP mutant M8, indicating the higher conformational stability and rigidity of the M8 structure [Sun 2024]
pH optimum in Paenibacillus sp. YM1: 7.5 (assay at) [Sun 2024]; 6.8-7 [Ubiparip 2021]
Temperature optimum in Paenibacillus sp. YM1: 50 °C (assay at, recombiant wild-type enzyme) [Sun 2024]; 60 °C (assay at, recombiant mutant enzymes) [Sun 2024]; 55 °C [Ubiparip 2021]
Crystal structure in Paenibacillus sp. YM1: enzyme crystal structure analysis, PDB ID 6GH2 [Bulmer 2021]
Cloning in Paenibacillus sp. YM1: recombinant overexpression of His-tagged wild-type and mutant enzymes in Escherichia coli strain BL21(DE3) [Sun 2024]
Purification in Paenibacillus sp. YM1: recombinant His-tagged wild-type and mutant enzymes from Escherichia coli strain BL21(DE3) by nickel affinity chrmatography [Sun 2024]
Application in Paenibacillus sp. YM1: synthesis (in production of laminaribiose, enzyme mutant M8 leads to increased production. By employing an industrial procedure of heat-permeabilized whole cells, the in vitro biosystem incorporating PsLBP-M8 in a volume of 30 l converts 100.0 g/l starch to about 77.0 g/l laminaribiose with a molar yield of about 75% at 60°C) [Sun 2024]
Names used in Paenibacillus sp. YM1: IbpA [Sun 2024]; LBP [Sun 2024, Ubiparip 2021]; PsLBP [Sun 2024, Bulmer 2021]
kcat/KM Value [1/(mM*s)] in Paenibacillus sp. YM1: 17.2 (pH 7.5, 60°C, recombinant wild-type enzyme) [Sun 2024]; 19.5 (pH 7.5, 60°C, recombinant wild-type enzyme) [Sun 2024]; 36.1 (pH 7.5, 60°C, recombinant mutant E11N/Q12N) [Sun 2024]; 41.6 (pH 7.5, 60°C, recombinant mutant E11I/Q12V/I186E/L199C/G725C) [Sun 2024]; 42.9 (pH 7.5, 60°C, recombinant mutant E11I/Q12V/I186E/L199C/G725C/A522V/S285E/K582D/Q456E) [Sun 2024]; 42.9 (pH 7.5, 60°C, recombinant mutant E11I/Q12V/I186E/L199C/G725C/A522V/S285E/K582D/Q456E/L361E) [Sun 2024]; 43.7 (pH 7.5, 60°C, recombinant mutant E11N/Q12N/I186E) [Sun 2024]; 46.1 (pH 7.5, 60°C, recombinant mutant E11N/Q12N) [Sun 2024]; 46.2 (pH 7.5, 60°C, recombinant mutant E11I/Q12V/I186E/L199C/G725C/A522V/S285E) [Sun 2024]; 49.6 (pH 7.5, 60°C, recombinant mutant E11I/Q12V/I186E/L199C/G725C/A522V/S285E/K582D/Q456E/L361E) [Sun 2024]; 51.2 (pH 7.5, 60°C, recombinant mutant E11N/Q12N/I186E) [Sun 2024]; 51.3 (pH 7.5, 60°C, recombinant mutant E11I/Q12V/I186E/L199C/G725C/A522V/S285E/K582D) [Sun 2024]; 52.8 (pH 7.5, 60°C, recombinant mutant E11I/Q12V/I186E/L199C/G725C/A522V) [Sun 2024]; 54.4 (pH 7.5, 50°C, recombinant wild-type enzyme) [Sun 2024]; 55.6 (pH 7.5, 60°C, recombinant mutant E11I/Q12V/I186E/L199C/G725C/A522V/S285E/K582D/Q456E) [Sun 2024]; 56.4 (pH 7.5, 60°C, recombinant mutant E11I/Q12V/I186E/L199C/G725C/A522V/S285E/K582D) [Sun 2024]; 56.9 (pH 7.5, 60°C, recombinant mutant E11I/Q12V/I186E/L199C/G725C) [Sun 2024]; 63.3 (pH 7.5, 60°C, recombinant mutant E11I/Q12V/I186E/L199C/G725C/A522V/S285E) [Sun 2024]; 66.3 (pH 7.5, 60°C, recombinant mutant E11I/Q12V/I186E/L199C/G725C/A522V) [Sun 2024]; 71.6 (pH 7.5, 50°C, recombinant wild-type enzyme) [Sun 2024]

Protein in Euglena gracilis: studied in [Marechal 1967, Kitaoka 2002, Goldemberg 1966, Mueller 2017a, Abi 2018, Mueller 2017b]; var. bacillaris, IAM E-2 and IAM E-3, Z. IAM E-6 [Kitaoka 1993]
Reaction and mechanism in Euglena gracilis: 3-beta-D-glucosyl-D-glucose + phosphate = D-glucose + alpha-D-glucose 1-phosphate (ordered bi-bi mechanism) [Kitaoka 2002, Kitaoka 1993]
Natural substrates and products in Euglena gracilis: alpha-D-glucose 1-phosphate + D-glucose -> laminaribiose + phosphate [Mueller 2017a, Mueller 2017b]; laminaribiose + alpha-D-glucose 1-phosphate -> laminaritriose + phosphate [Mueller 2017a]
Substrates and products in Euglena gracilis: 3-beta-D-glucosyl-D-glucose + phosphate -> D-glucose + alpha-D-glucose 1-phosphate [Marechal 1967]; alpha-D-glucose 1-phosphate + D-glucose -> laminaribiose + laminaritriose + laminaritetraose + laminaripentaose + phosphate [Marechal 1967]; laminaripentaose + phosphate -> laminaritetraose + alpha-D-glucose 1-phosphate [Marechal 1967]; laminaritetraose + phosphate -> laminaritriose + alpha-D-glucose 1-phosphate [Marechal 1967]; laminaritriose + phosphate -> laminaribiose + alpha-D-glucose 1-phosphate [Marechal 1967]; EC 1.4.1.31 and EC 1.4.1.30 catalyse the same reaction but with different quantitative specificity, EC 1.4.1.30 phosphorolyzes laminaritriose and higher homologues at a greater rate than laminaribiose while the opposite behaviour is observed with EC 1.4.1.31 [Marechal 1967]; 3-beta-D-glucosyl-D-glucose + phosphate <=> D-glucose + alpha-D-glucose 1-phosphate [Goldemberg 1966, Kitaoka 1993]; alpha-D-glucose 1-phosphate + 2-deoxy-D-glucose <=> ? [Goldemberg 1966]; alpha-D-glucose 1-phosphate + arbutin <=> ? [Goldemberg 1966]; alpha-D-glucose 1-phosphate + cellobiose <=> phosphate + oligosaccharides [Goldemberg 1966, Kitaoka 1993]; alpha-D-glucose 1-phosphate + D-glucose -> laminaribiose + laminaritriose + laminaritetraose + laminaripentaose + phosphate (specific for alpha-D-glucose 1-phosphate as glucosyl donor; product: amount of individual products depends on substrate concentration and reaction time) [Goldemberg 1966]; alpha-D-glucose 1-phosphate + laminaribiose <=> ? [Goldemberg 1966, Kitaoka 1993]; alpha-D-glucose 1-phosphate + laminaribiosyl-beta-1,4-glucose <=> ? [Goldemberg 1966]; alpha-D-glucose 1-phosphate + laminaritetraose <=> ? [Goldemberg 1966]; alpha-D-glucose 1-phosphate + laminaritriose <=> ? [Goldemberg 1966]; alpha-D-glucose 1-phosphate + methyl beta-D-glucoside -> ? [Goldemberg 1966, Kitaoka 1993]; alpha-D-glucose 1-phosphate + phenyl beta-D-glucoside <=> ? [Goldemberg 1966, Kitaoka 1993]; alpha-D-glucose 1-phosphate + salicin <=> ? [Goldemberg 1966, Kitaoka 1993]; D-glucose + alpha-D-glucose 1-phosphate -> 3-beta-D-glucosyl-D-glucose + phosphate [Goldemberg 1966]; laminaripentaose + phosphate <=> laminaritetraose + alpha-D-glucose 1-phosphate [Goldemberg 1966, Kitaoka 1993]; laminaritetraose + phosphate <=> laminaritriose + alpha-D-glucose 1-phosphate [Goldemberg 1966, Kitaoka 1993]; laminaritriose + phosphate <=> laminaribiose + alpha-D-glucose 1-phosphate [Goldemberg 1966, Kitaoka 1993]
Substrates and products in Euglena gracilis: arsenolysis of laminaribiose is observed, but not that of glucose 1-phosphate [Goldemberg 1966]; weak or no activity observed with other carbohydrates [Goldemberg 1966, Kitaoka 1993]; alpha-D-glucose 1-phosphate + 1,5-anhydro-D-glucitol <=> ? [Kitaoka 1993]; alpha-D-glucose 1-phosphate + D-glucose <=> laminaribiose + laminaritriose + laminaritetraose + laminaripentaose + phosphate (initial rate of synthetic reaction is 4 times faster than that of phosphorolytic reaction) [Kitaoka 1993]; alpha-D-glucose 1-phosphate + m-nitrophenyl-beta-D-glucoside <=> ? [Kitaoka 1993]; alpha-D-glucose 1-phosphate + p-nitrophenyl-beta-D-glucoside <=> ? [Kitaoka 1993]; alpha-D-glucose 1-phosphate + D-glucose -> laminaribiose + phosphate [Abi 2018]; laminaribiose + alpha-D-glucose 1-phosphate -> laminaritriose + phosphate [Abi 2018]
Activators (+) in Euglena gracilis: not activated by 1mM AMP, cyclic 3',5'-AMP, ADP, ATP, NAD, NADH, UDP-glucose, UDP-acetyl-glucosamine, UDP, phosphoryl-enolpyruvate, pyridoxal-phosphate, vitamin B12, glucose-6-phosphate, fructose 1,6-diphosphate, 3-phosphate-glyceric acid, 6-phosphogluconate, beta-glycero-phosphate, alpha- and beta-methylglucoside, sucrose, xylose, arabinose, galactose, sorbitol, mannitol, KNC, KF, barium acetate, ammonium sulfate [Goldemberg 1966]
Inhibitors (-) in Euglena gracilis: 2-deoxyglucose (25-30% inhibition at 20 mM) [Goldemberg 1966]; D-fructose (25-30% inhibition at 20 mM) [Goldemberg 1966]; D-glucosamine (25-30% inhibition at 20 mM) [Goldemberg 1966]; D-glucose (25-30% inhibition at 10 mM) [Goldemberg 1966]; D-mannose (25-30% inhibition at 20 mM) [Goldemberg 1966]; diphosphate (10% inhibition at 1 mM, pH 7) [Goldemberg 1966]; fructose 6-phosphate (10% inhibition at 1 mM) [Goldemberg 1966]; HgCl2 (10% inhibition at 1 mM) [Goldemberg 1966]; imidazole (weak, 25% inhibition at 0.4 M) [Goldemberg 1966]; not inhibited by 1 mM AMP, cyclic 3',5'-AMP, ADP, ATP, NAD+, NADH, UDP-glucose, UDP-acetyl-glucosamine, UDP, phosphoryl-enolpyruvate, pyridoxal-phosphate, vitamin B12, glucose-6-phosphate, fructose 1,6-diphosphate, glyceric acid 3-phosphate, 6-phosphogluconate, beta-glycero-phosphate, alpha- and beta-methylglucoside, sucrose, xylose, arabinose, galactose, sorbitol, mannitol, KNC, KF, barium acetate, ammonium sulfate [Goldemberg 1966]; NADP+ (10% inhibition at 1 mM) [Goldemberg 1966]; p-hydroxymercuribenzoate (40% inhibition at 0.2 mM and 80% inhibition at 2 mM) [Goldemberg 1966]; phloridzin (10% inhibition at 1 mM) [Goldemberg 1966]; D-glucose (substrate inhibition at high concentration) [Kitaoka 1993]; D-glucose (competitive inhibition) [Abi 2018]; laminaribiose [Abi 2018]
Ki in Euglena gracilis: 16.65 mM for D-glucose (at pH 6.0 and 35°C) [Abi 2018]; 6680 mM for laminaribiose (at pH 6.0 and 35°C) [Abi 2018]
KM in Euglena gracilis: linear within certain limits [Goldemberg 1966]; 2.1 mM for alpha-D-glucose 1-phosphate (with glucose addition) [Goldemberg 1966]; 2.5 mM for phosphate (with laminaribiose addition) [Goldemberg 1966]; 5 mM for laminaribiose (with phosphate addition) [Goldemberg 1966]; 6 mM for laminaritriose (with phosphate addition) [Goldemberg 1966]; 19 mM for D-glucose (with glucose 1-phosphate addition) [Goldemberg 1966]; 0.001 mM for D-glucose (at pH 6.0 and 35°C) [Abi 2018]; 0.00414 mM for laminaribiose (at pH 6.0 and 35°C) [Abi 2018]; 0.44 mM for alpha-D-glucose 1-phosphate (at pH 6.0 and 35°C) [Abi 2018]
Specific activity in Euglena gracilis: 24 µmol/min/mg (D-glucose + D-glucose 1-phosphate, in DEAE-eluate) [Goldemberg 1966]
Subunits in Euglena gracilis: dimer (2 * 120000, SDS-PAGE) [Kitaoka 1993]; x * 60000, SDS-PAGE [Mueller 2017b]
Molecular weight in Euglena gracilis: 120000 Da (2 * 120000, SDS-PAGE) [Kitaoka 1993]; 200000 Da (gel filtration) [Kitaoka 1993]
pH optimum in Euglena gracilis: 6.3-6.9 (same optimum pH for for forward and reverse reaction) [Goldemberg 1966]; 6.5 (assay at) [Goldemberg 1966]; 7.2 (in Tris-HCl buffer) [Kitaoka 1993]
Temperature optimum in Euglena gracilis: 37 °C (assay at) [Goldemberg 1966]; 30 °C (assay at) [Kitaoka 1993]
Thermal stability in Euglena gracilis: 35 °C (isoenzyme F1, stable below) [Kitaoka 1993]; 40 °C (isoenzymes F0 and F2, stable below) [Kitaoka 1993]; 37 °C (the half-life of the native enzyme at 37°C is 8.7 h. The half-life of the immobilized enzyme is 8.9 h) [Mueller 2017a]
Stability in Euglena gracilis: stable to repeated freezing and thawing [Goldemberg 1966]; immobilization on Sepabeads EC-EP/S results in 65% enzyme activity. The immobilized enzyme loses 48% of its activity when used 7 times. Laminaribiose phosphorylase that is encapsulated in chitosan or bentonite retains 75% activity [Mueller 2017a]; entrapment in 1.5% chitosan increases the half-life of enzyme bound to Sepabeads in buffer under optimized conditions from 8.9 to 94 h [Mueller 2017b]
Storage in Euglena gracilis: -14°C, 3 months stable [Goldemberg 1966]; 20°C, 0.05 M sodium phosphate buffer (pH 6.3), 89 days, 84% loss of activity [Mueller 2017a]; 4°C, 0.05 M sodium phosphate buffer (pH 6.3), 89 days, 48% loss of activity [Mueller 2017a]
Purification in Euglena gracilis: protamine sulfate and ammonium sulfate precipitation, calcium phosphate gel adsorption and DEAE-cellulose chromatography [Goldemberg 1966]; 3 isoforms: F0, FI, FII [Kitaoka 1993]; partially purified using ammonium sulfate precipitation [Abi 2018]; partial purification [Mueller 2017b]

Protein in Acholeplasma laidlawii: ACL_0729 (A9NG65) [Nihira 2012]; studied in [Ubiparip 2021]
Natural substrates and products in Acholeplasma laidlawii: 3-beta-D-glucosyl-D-glucose + phosphate <=> D-glucose + alpha-D-glucose 1-phosphate [Ubiparip 2021]
Substrates and products in Acholeplasma laidlawii: alpha-D-glucose 1-phosphate + 1,5-anhydro-D-glucitol <=> 3-O-beta-D-glucopyranosyl-1,5-anhydro-D-glucitol + phosphate [Nihira 2012]; alpha-D-glucose 1-phosphate + 2-deoxy-D-arabino-hexopyranose <=> ? [Nihira 2012]; alpha-D-glucose 1-phosphate + 2-deoxy-D-glucose <=> ? [Nihira 2012]; alpha-D-glucose 1-phosphate + D-glucose <=> laminaribiose + phosphate [Nihira 2012]; alpha-D-glucose 1-phosphate + D-glucuronic acid <=> 3-O-beta-D-glucopyranosyl-D-glucuronic acid + phosphate [Nihira 2012]; alpha-D-glucose 1-phosphate + D-mannose <=> 3-O-beta-D-glucopyranosyl-D-mannose + phosphate [Nihira 2012]; alpha-D-glucose 1-phosphate + D-xylose <=> ? (the major product (83%) in the reaction with D-xylose is 3-O-beta-D-glucopyranosyl-D-xylose and the other fraction (17%) contains 2-O-beta-D-glucopyranosyl-D-xylose as the major component) [Nihira 2012]; laminaribiose + phosphate <=> alpha-D-glucose 1-phosphate + D-glucose [Nihira 2012]; laminaritriose + phosphate <=> ? (only weak phosphorylation) [Nihira 2012]; 1,5-anhydro-D-glucitol + alpha-D-glucose 1-phosphate <=> 3-beta-D-glucosyl-1,5-anhydro-D-glucitol + phosphate [Ubiparip 2021]; 2-deoxy-D-glucose + alpha-D-glucose 1-phosphate <=> 3-beta-D-glucosyl-2-deoxy-D-glucose + phosphate [Ubiparip 2021]; D-glucose + alpha-D-glucose 1-phosphate <=> 3-beta-D-glucosyl-D-glucose + phosphate [Ubiparip 2021]; D-glucuronic acid + alpha-D-glucose 1-phosphate <=> 3-beta-D-glucosyl-D-glucuronate + phosphate [Ubiparip 2021]; D-xylose + alpha-D-glucose 1-phosphate <=> 3-beta-D-glucosyl-D-xylose + phosphate [Ubiparip 2021]; mannose + alpha-D-glucose 1-phosphate <=> 3-beta-D-glucosyl-mannose + phosphate [Ubiparip 2021]
Inhibitors (-) in Acholeplasma laidlawii: laminaribiose [Nihira 2012]
Ki in Acholeplasma laidlawii: 4.4 mM for laminaribiose (pH 7.5, 40°C) [Nihira 2012]
KM in Acholeplasma laidlawii: 0.4 mM for phosphate (pH 7.5, 40°C) [Nihira 2012]; 0.4 mM for D-glucose (pH 6.0, 40°C, reverse reaction) [Nihira 2012]; 0.7 mM for 2-deoxy-D-glucose (pH 6.0, 40°C, reverse reaction) [Nihira 2012]; 2.7 mM for laminaribiose (pH 7.5, 40°C) [Nihira 2012]; 0.4 mM for D-glucose (pH 6.0, 40°C) [Ubiparip 2021]; 0.7 mM for 2-deoxy-D-glucose (pH 6.0, 40°C) [Ubiparip 2021]
kcat in Acholeplasma laidlawii: 1 s-1 for 2-deoxy-D-glucose (pH 6.0, 40°C, reverse reaction) [Nihira 2012]; 1.4 s-1 for D-glucose (pH 6.0, 40°C, reverse reaction) [Nihira 2012]; 6.5 s-1 for laminaribiose (pH 7.5, 40°C, co-substrate: phosphate) [Nihira 2012]; 1 s-1 for 2-deoxy-D-glucose (pH 6.0, 40°C) [Ubiparip 2021]; 1.4 s-1 for D-glucose (pH 6.0, 40°C) [Ubiparip 2021]
kcat/KM in Acholeplasma laidlawii: 0.009 mM-1 s-1 for D-mannose (pH 6.0, 40°C, reverse reaction) [Nihira 2012]; 0.024 mM-1 s-1 for D-glucuronic acid (pH 6.0, 40°C, reverse reaction) [Nihira 2012]; 0.024 mM-1 s-1 for 1,5-anhydro-D-glucitol (pH 6.0, 40°C, reverse reaction) [Nihira 2012]; 0.064 mM-1 s-1 for D-xylose (pH 6.0, 40°C, reverse reaction) [Nihira 2012]; 1.4 mM-1 s-1 for 2-deoxy-D-glucose (pH 6.0, 40°C, reverse reaction) [Nihira 2012]; 3.5 mM-1 s-1 for D-glucose (pH 6.0, 40°C, reverse reaction) [Nihira 2012]
Function in Acholeplasma laidlawii: evolution (enzyme LBP belongs to the glycoside family 94, GH94) [Ubiparip 2021]; metabolism (beta-glucan phosphorylases are carbohydrate-active enzymes that catalyze the reversible degradation of beta-linked glucose polymers, with outstanding potential for the biocatalytic bottom-up synthesis of beta-glucans as major bioactive compounds. Three different phosphorylase specificities have been described that involve the disaccharide laminaribiose or beta-1,3-glucans, i.e., laminaribiose phosphorylase (LBP, EC 2.4.1.31), beta-1,3-oligoglucan phosphorylase (BOP, EC 2.4.1.30), and beta-1,3-polyglucan or laminarin phosphorylase (BGP, EC 2.4.1.97). Although all can degrade the characteristic beta-1,3-glycosidic linkage, they exhibit a different preference for the chain length of their substrate) [Ubiparip 2021]
Variants in Acholeplasma laidlawii: the inability of some beta-1,3-oligoglucan phosphorylases (BOPs, EC 2.4.1.30) and beta-1,3-polyglucan (or laminarin) phosphorylases (BGPs, EC 2.4.1.97) to use glucose as an acceptor for beta-glucan synthesis can be overcome through coupled reactions with laminaribiose phosphorylases [Ubiparip 2021]
pH optimum in Acholeplasma laidlawii: 6 (reverse phosphorolytic reaction using alpha-D-glucose 1-phosphate as the donor and D-glucose as the acceptor has optimum at pH 6.0) [Nihira 2012]; 7.5 (highest apparent phosphorolytic activity on laminaribiose) [Nihira 2012]; 6 [Ubiparip 2021]
Temperature optimum in Acholeplasma laidlawii: 40 °C [Nihira 2012, Ubiparip 2021]
pH stability in Acholeplasma laidlawii: 5.5-10.5 (stable at 4°C for 24h) [Nihira 2012]
Thermal stability in Acholeplasma laidlawii: 35 °C (stable up to 35°C during 15 min incubation) [Nihira 2012]
Cloning in Acholeplasma laidlawii: expressed in Escherichia coli [Nihira 2012]
Names used in Acholeplasma laidlawii: 1,3-beta-D-glucobiose [Nihira 2012]; ACL0729 [Nihira 2012]; laminaribiose phosphorylase [Nihira 2012]; LBP [Ubiparip 2021]

Protein in Paenibacillus sp. YM-1: lbpA (D7UT17) [Kuhaudomlarp 2019a, Du 2022]
Natural substrates and products in Paenibacillus sp. YM-1: alpha-D-glucose 1-phosphate + D-glucose <=> laminaribiose + phosphate [Kuhaudomlarp 2019a]; alpha-D-mannose 1-phosphate + D-glucose <=> beta-D-mannopyranosyl-(1->3)-D-glucopyranose + phosphate [Kuhaudomlarp 2019a]; 3-beta-D-glucosyl-D-glucose + phosphate <=> D-glucose + alpha-D-glucose 1-phosphate [Du 2022]; D-glucose + alpha-D-glucose 1-phosphate <=> 3-beta-D-glucosyl-D-glucose + phosphate [Du 2022]
Substrates and products in Paenibacillus sp. YM-1: no activity with alpha-D-galactosamine 1-phosphate, alpha-D-glucosamine 1-phosphate, alpha-D-galacturonic acid 1-phosphate and alpha-D-galactose 1-phosphate [Kuhaudomlarp 2019a]
Metals and ions in Paenibacillus sp. YM-1: Mg2+ (required for activity) [Du 2022]
KM in Paenibacillus sp. YM-1: 3.8 mM for alpha-D-mannose 1-phosphate (at pH 7.0 and 45°C) [Kuhaudomlarp 2019a]; 4.2 mM for alpha-D-glucose 1-phosphate (at pH 7.0 and 45°C) [Kuhaudomlarp 2019a]; 6.04 mM for D-glucose (at pH 7.0 and 45°C) [Kuhaudomlarp 2019a]
kcat in Paenibacillus sp. YM-1: 0.08 s-1 for alpha-D-mannose 1-phosphate (at pH 7.0 and 45°C) [Kuhaudomlarp 2019a]; 13 s-1 for alpha-D-glucose 1-phosphate (at pH 7.0 and 45°C) [Kuhaudomlarp 2019a]; 15.4 s-1 for D-glucose (at pH 7.0 and 45°C) [Kuhaudomlarp 2019a]
kcat/KM in Paenibacillus sp. YM-1: 0.02 mM-1 s-1 for alpha-D-mannose 1-phosphate (at pH 7.0 and 45°C) [Kuhaudomlarp 2019a]; 2.55 mM-1 s-1 for D-glucose (at pH 7.0 and 45°C) [Kuhaudomlarp 2019a]; 3.07 mM-1 s-1 for alpha-D-glucose 1-phosphate (at pH 7.0 and 45°C) [Kuhaudomlarp 2019a]
Variants in Paenibacillus sp. YM-1: two in vitro enzymatic cascades, one composed of cellobiose phosphorylase and laminaribiose phosphorylase (pathway I) and the other composed of cellobiohydrolase, cellodextrin phosphorylase, cellobiose phosphorylase and laminaribiose phosphorylase (pathway II), are designed to synthesize laminaribiose from cellulose. Laminaribiose production reaches 2.35 and 1.23 g/l in pathways I and II, respectively. LBP is a bidirectional enzyme and can reversely convert laminaribiose into glucose and GIP as the pH value in the reaction system decreases. Cellodextrin or RAC are used as cellulose equivalent. The laminaribiose production increases about 4% and 10% in the four- and two-enzyme systems from cellobiose, respectively, when the immobilized LBP is used. Method evaluation, detailed overview [Du 2022]
Subunits in Paenibacillus sp. YM-1: homodimer (2 * 100000, SDS-PAGE) [Kuhaudomlarp 2019a]; homodimer (2 * 106000, calculated from amino acid sequence) [Kuhaudomlarp 2019a]
Molecular weight in Paenibacillus sp. YM-1: 240000 Da (gel filtration) [Kuhaudomlarp 2019a]
pH optimum in Paenibacillus sp. YM-1: 7 (assay at, formation of 3-beta-D-glucosyl-D-glucose) [Du 2022]
Temperature optimum in Paenibacillus sp. YM-1: 50 °C (assay at, formation of 3-beta-D-glucosyl-D-glucose) [Du 2022]
Crystal structure in Paenibacillus sp. YM-1: sitting drop vapor diffusion method, using 18% (w/v) polyethylene glycol 3350, 0.1 M Tris-citrate buffer, pH 6.0, 0.3 M ammonium sulfate [Kuhaudomlarp 2019a]
Cloning in Paenibacillus sp. YM-1: expressed in Escherichia coli BL21(DE3) cells [Kuhaudomlarp 2019a]; gene lbpA, recombinant expression of His-tagged enzyme in Escherichia coli strain Rosetta (DE3) [Du 2022]
Purification in Paenibacillus sp. YM-1: HisTrap column chromatography and Superdex S200 gel filtration [Kuhaudomlarp 2019a]; gene lbpA, recombinant His-tagged enzyme from Escherichia coli strain Rosetta (DE3) by nickel affinity chromatography [Du 2022]
Application in Paenibacillus sp. YM-1: environmental protection (lignocellulosic biomass, especially cellulose, the most abundant carbohydrate on Earth, is one of the most promising renewable and sustainable materials. Utilization and conversion of cellulose to energy fuels, high value-added products and renewable bio-based materials can reduce the net emission of carbon dioxide and be helpful to achieve the goal of carbon neutrality. Cellulose can be used for laminaribiose production via an in vitro enzymatic cascade, composed of cellobiohydrolase, cellodextrin phosphorylase, cellobiose phosphorylase and laminaribiose phosphorylase) [Du 2022]
Names used in Paenibacillus sp. YM-1: LBP [Kuhaudomlarp 2019a, Du 2022]; DE3-lbp [Du 2022]; lbpA [Du 2022]

References:
[Marechal 1967] Marechal, L.R. beta-1,3-Oligoglucan: orthophosphate glucosyltransferases from Euglena gracilis. II. Comparative studies between laminaribiose- and beta-1,3-oligoglucan phosphorylase (1967), Biochim. Biophys. Acta, 146, 431-442.
[Kitaoka 2002] Kitaoka, M.; Hayashi, K. Carbohydrate-processing phosphorolytic enzymes (2002), Trends Glycosci. Glycotechnol., 14, 35-50.
[Goldemberg 1966] Goldemberg, S.H.; Marechal, L.R.; De Souza, B.C. beta-1,3-Oligoglucan: orthophosphate glucosyltransferase from Euglena gracilis (1966), J. Biol. Chem., 241, 45-50.
[Kitaoka 1993] Kitaoka, M.; Sasaki, T.; Taniguchi, H. Purification and properties of laminaribiose phosphorylase (EC 2.4 1.31) from Euglena gracilis Z (1993), Arch. Biochem. Biophys., 304, 508-514.
[Nihira 2012] Nihira, T.; Saito, Y.; Kitaoka, M.; Nishimoto, M.; Otsubo, K.; Nakai, H. Characterization of a laminaribiose phosphorylase from Acholeplasma laidlawii PG-8A and production of 1,3-beta-D-glucosyl disaccharides (2012), Carbohydr. Res., 361C, 49-54.
[Mueller 2017a] Mueller, C.; Ortmann, T.; Abi, A.; Hartig, D.; Scholl, S.; Joerdening, H.J. Immobilization and characterization of E. gracilis extract with enriched laminaribiose phosphorylase activity for bienzymatic production of laminaribiose (2017), Appl. Biochem. Biotechnol., 182, 197-215 .
[Abi 2018] Abi, A.; Wang, A.; Joerdening, H.J. Continuous laminaribiose production using an immobilized bienzymatic system in a packed bed reactor (2018), Appl. Biochem. Biotechnol., 186, 861-876 .
[Mueller 2017b] Mueller, C.; Hartig, D.; Vorlaender, K.; Sass, A.C.; Scholl, S.; Joerdening, H.J. Chitosan-based hybrid immobilization in bienzymatic reactions and its application to the production of laminaribiose (2017), Bioprocess Biosyst. Eng., 40, 1399-1410 .
[Kuhaudomlarp 2019a] Kuhaudomlarp, S.; Walpole, S.; Stevenson, C.E.M.; Nepogodiev, S.A.; Lawson, D.M.; Angulo, J.; Field, R.A. Unravelling the specificity of laminaribiose phosphorylase from Paenibacillus sp. YM-1 towards donor substrates glucose/mannose 1-phosphate by using X-ray crystallography and saturation transfer difference NMR spectroscopy (2019), ChemBioChem, 20, 181-192 .
[Sun 2024] Sun, S.; Li, Q.; Fan, L.; Zhang, Y.; You, C. Hybrid Computationally guided strategies for engineering a laminaribiose phosphorylase to facilitate the industrial production of laminaribiose in vitro (2024), ACS Sustain. Chem. Eng., 12, 3461-3477.
[Ubiparip 2021] Ubiparip, Z.; De Doncker, M.; Beerens, K.; Franceus, J.; Desmet, T. beta-Glucan phosphorylases in carbohydrate synthesis (2021), Appl. Microbiol. Biotechnol., 105, 4073-4087.
[Bulmer 2021] Bulmer, G.; de Andrade, P.; Field, R.; van Munster, J. Recent advances in enzymatic synthesis of beta-glucan and cellulose (2021), Carbohydr. Res., 508, 108411.
[Du 2022] Du, Z.; Li, F.; Liu, Z.; Tan, Y.; Niu, K.; Fang, X. Driving an in vitro multienzymatic cascade of laminaribiose biosynthesis from non-food cellulose with balancing the precursor supply (2022), Ind. Crops Prod., 182, 114878.